Pathway figure: DCBLD1 is associated with the integrin signaling pathway and has prognostic value in non-small cell lung and invasive breast carcinoma
Paper: DCBLD1 is associated with the integrin signaling pathway and has prognostic value in non-small cell lung and invasive breast carcinoma. Guillaume B. Cardin, et al. Sci Rep. 2021;11:12753. PMC8211811, F4
Text mining of the figure suggests these Homo sapiens genes: DCBLD1, PXN, MMP14, PLAU, TIMP2, ITGB1, VCL, MMP2, PLAUR, CALD1, SRPX2, TLN1, ACTN1, BMP1, ANXA5, DSE, CTHRC1, CSGALNACT2, HRH1, MARVELD1, OSMR, LOXL2, CAV2, SNX7, GLIPR1, IKBIP, MRC2, PDLIM7, PRICKLE1, STRBP, ANTXR2, CDH3, CTSB, GOPC, LPCAT2, MSN, PMEPA1, SERPINH1, TNFRSF12A
Text mining of the figure suggests these Mus musculus genes: Dcbld1, Pxn, Mmp14, Plau, Timp2, Itgb1, Vcl, Mmp2, Plaur, Cald1, Srpx2, Tln1, Actn1, Bmp1, Anxa5, Dse, Cthrc1, Csgalnact2, Hrh1, Marveld1, Osmr, Loxl2, Cav2, Snx7, Glipr1, Ikbip, Mrc2, Pdlim7, Prickle1, Strbp, Antxr2, Cdh3, Ctsb, Gopc, Lpcat2, Msn, Pmepa1, Serpinh1, Tnfrsf12a

Caption: Differentially expressed genes in patients with high DCBLD1 expression NSCLC, invasive breast carcinoma and HNSCC. STRING protein interaction analysis of the 37 genes differentially regulated for patients with high DCBLD1 expression (n = 50) in comparison to those with low DCBLD1 expression (n = 50) in the TCGA cohorts for NSCLC, invasive breast carcinoma and HNSCC TCGA cohorts. The network shows results for the highest confidence interval (0.9) interaction scores on STRING v11 (https://string-db.org/). STRBP has lower expression, while the 36 other genes have higher expression in patients with high DCBLD1 expression.
